Pathway: (R)-pantothenate biosynthesis
Organism: Bordetella parapertussis (strain 12822 / ATCC BAA-587 / NCTC 13253)

Class: Cofactor biosynthesis

Sub-pathway: (R)-pantoate from 3-methyl-2-oxobutanoate
Step 1 of 2: 3-methyl-2-oxobutanoate hydroxymethyltransferase, gene panB (BPP4094), UniProt Q7W3E7, EC 2.1.2.11
  (6R)-5,10-methylene-5,6,7,8-tetrahydrofolate + 3-methyl-2-oxobutanoate + H2O = 2-dehydropantoate + (6S)-5,6,7,8-tetrahydrofolate [RHEA:11824]
  Cofactors: Mg(2+)
  Location: Cytoplasm
  Function: Catalyzes the reversible reaction in which hydroxymethyl group from 5,10-methylenetetrahydrofolate is transferred onto alpha-ketoisovalerate to form ketopantoate.
  Evidence for the pathway: by sequence model

Sub-pathway: beta-alanine from L-aspartate
Step 1 of 1: Aspartate 1-decarboxylase, gene panD (BPP1899), UniProt Q7W972, EC 4.1.1.11
  L-aspartate + H(+) = beta-alanine + CO2 [RHEA:19497]
  Cofactors: pyruvate
  Location: Cytoplasm
  Function: Catalyzes the pyruvoyl-dependent decarboxylation of aspartate to produce beta-alanine.
  Evidence for the pathway: by sequence model

Sub-pathway: (R)-pantothenate from (R)-pantoate and beta-alanine
Step 1 of 1: Pantothenate synthetase, gene panC (BPP3965), UniProt Q7W3R4, EC 6.3.2.1
  (R)-pantoate + beta-alanine + ATP = (R)-pantothenate + AMP + diphosphate + H(+) [RHEA:10912]
  Location: Cytoplasm
  Evidence for the pathway: by sequence model
